complement factor H-related protein 5
KEGG ortholog K23817
Symbol: CFHR5

## Pathways
Complement and coagulation cascades (map04610)

## Diseases
Membranoproliferative glomerulonephritis (H01726)
C3 glomerulopathy (H02579)

## Genes in model organisms
Homo sapiens (human): CFHR5

## References
McRae JL et al. Human factor H-related protein 5 (FHR-5). A new complement-associated protein. J Biol Chem 276:6747-54 (2001) doi:10.1074/jbc.M007495200
